Injury induced by histone methylation disorders in diabetic nephropathy affect the major effector cells of the kidney
Histone methylation modification and diabetic kidney disease: Potential molecular mechanisms and therapeutic approaches (Review). Peng Qu, et al. Int J Mol Med. 2024 Nov;54(5). PMC11414529, F2

Mechanisms of injury induced by histone methylation disorders in diabetic nephropathy affect the major effector cells of the kidney. ADAM17, a disintegrin and metalloproteinase 17; AGEs, advanced glycation end products; ASH2L, ASH2 like histone lysine methyltransferase complex subunit; CCL2, C-C motif chemokine ligand 2; COMPASS, complex of proteins associated with Set1; CTGF, connective tissue growth factor; CTNNBIP1, catenin β interacting protein 1; DACH1, dachshund family transcription factor 1; DKK1, dickkopf WNT signaling pathway inhibitor 1; Dnmt1, DNA (cytosine-5)-methyltransferase 1; EMT, epithelial-mesenchymal transition; EndMT, endothelial-mesenchymal transformation; EZH1/2, enhancer of zeste homolog 1/2; G9a, euchromatic histone lysine methyltransferase 2; HIPK2, homeodomain interacting protein kinase 2; H3K4, histone H3 lysine 4; H3K9, histone H3 lysine 9; H3K27, histone H3 lysine 27; JMJD1A, jumonji domain containing 1A; KDM6A, lysine-specific demethylase 6A; KLF10, Kruppel like factor 10; KLF2, Kruppel like factor 2; lnc, long non-coding RNA; lnc Dlx6os1, long non-coding RNA Dlx6 opposite strand transcript 1; LINC00355, long intergenic non-protein coding RNA 355; Jagged1, jagged canonical Notch ligand 1; me3, trimethylated; miR-101b, microRNA 101b; MLL, mixed lineage leukemia protein; NIPP1, nuclear inhibitor of protein phosphatase 1; NR4A1, nuclear receptor subfamily 4 group A member 1; NTRK3, neurotrophic receptor tyrosine kinase 3; PAX6, paired box 6; PTIP, PAX transactivation domain interacting protein; Serpine1, serpin family E member 1; SFRP-1, secreted frizzled related protein 1; TxnIP, thioredoxin interacting protein; WT1, Wilms tumor protein 1; WDR82, WD repeat domain 82; ZEB, zinc finger E-box binding homeobox; ZEB1-AS1, zinc finger E-box binding homeobox 1 antisense RNA 1

Automatic matches of the figure's words to Homo sapiens gene names (unchecked): EZH2, NOTCH1, KDM6A, KLF10, DNMT1, DACH1, NTRK3, PAX6, WT1, SFRP1, CTNNB1, CTNNBIP1, EZH1, ZEB1-AS1, SMAD3, NR4A1, DKK1, CCL2, SERPINE1, SOX6, ADAM17, HIPK2, WDR82, KLF2
